Organism: Chlamydia trachomatis serovar A (strain ATCC VR-571B / DSM 19440 / HAR-13)

Member: Lipoprotein signal peptidase, gene lspA (CTA_0443), UniProt Q3KLU5, EC 3.4.23.36
  Release of signal peptides from bacterial membrane prolipoproteins. Hydrolyzes -Xaa-Yaa-Zaa-|-(S,diacylglyceryl)Cys-, in which Xaa is hydrophobic (preferably Leu), and Yaa (Ala or Ser) and Zaa (Gly or Ala) have small, neutral side chains.
  Location: Cell inner membrane; Multi-pass membrane protein
  Function: This protein specifically catalyzes the removal of signal peptides from prolipoproteins.
  Evidence for the pathway: by sequence model

Pathway: lipoprotein biosynthesis (signal peptide cleavage) (protein modification) in Chlamydia trachomatis serovar A (strain ATCC VR-571B / DSM 19440 / HAR-13).
